Target: PUM2
Organism: Homo sapiens
Identifier: Q8TB72
Protein name: Pumilio homolog 2

Regulation collected from pathway and interaction resources:
1. CNOT1+CNOT10+CNOT11+CNOT2+CNOT3+CNOT4+CNOT6+CNOT6L+CNOT7+CNOT8+CNOT9+TNKS1BP1 complex inhibits PUM2 [SIGNOR; PMID 31320642]
2. AR (Androgen receptor) regulates transcription of PUM2 [HTRIdb; PMID 20610535]
3. FOXP3 (Forkhead box protein P3) regulates transcription of PUM2 [HTRIdb; PMID 20554955]
4. CNOT1+CNOT10+CNOT11+CNOT2+CNOT3+CNOT4+CNOT6+CNOT6L+CNOT7+CNOT8+CNOT9+TNKS1BP1 complex represses the mRNA of PUM2 [SIGNOR; PMID 31320642]
5. hsa-miR-130a targets the mRNA of PUM2 [miRTarBase; PMID 33542625]
6. hsa-miR-134-5p targets the mRNA of PUM2 [miRTarBase; PMID 25097251]
7. hsa-miR-340-5p targets the mRNA of PUM2 [miRTarBase, ncRDeathDB; PMID 25151966]
8. hsa-miR-340;hsa-miR-340* targets the mRNA of PUM2 [ncRDeathDB; PMID 25151966]
9. Binding partners, no direction known: DAZ1 [HPRD, Lit-BM-17, SPIKE; PMID 12511597, 17145710]; DAZL [HINT, HPRD; PMID 12511597, 15806553]; MED23 [HPRD, SPIKE; PMID 12421765, 17145710]; NANOS1 [HPRD, Lit-BM-17; PMID 12690449]

Intercellular roles and location: intracellular